Pathway figure: Protein interaction maps of the defined ratio clusters, (A) [G1_S]#3 and (B) [G1_S]#2
Paper: Characterization of Cell Cycle Specific Protein Interaction Networks of the Yeast 26S Proteasome Complex by the QTAX Strategy. Robyn M. Kaake, et al. J Proteome Res. ;9(4):2016-2029. PMC3140958, F6
Candidate Homo sapiens genes, from OCR of the figure and alias matching: FUS, PHOBS, GGA2, ECT, MPI

Caption: Protein interaction maps of the defined ratio clusters, (A) [G1_S]#3 and (B) [G1_S]#2. Node color indicates function, border color indicates protein complex, node shape indicates pathway of a particular node (see inset for details). Smaller nodes represent candidate ubiquitin substrates. Gray nodes indicate the PIP has no known annotated function in the protein interaction databases.
